# HxlR regulon

Organism: Paenibacillus sp. JDR-2
Source: RegPrecise 3
Regulator type: Transcription factor
Regulation mode: activator
Size: 2 genes in 1 operons
Method: comparative genomics reconstruction; positions are relative to the first gene's start codon

Regulated operons:
Operon hxlA-hxlB
  Site: AAAGTGCGTACTTC at -85 (score 5.6)
  hxlA (Pjdr2_1185): 3-hexulose-6-phosphate synthase (EC 4.1.2.43)
  hxlB (Pjdr2_1184): 6-phospho-3-hexuloisomerase (EC 5.3.1.27)

Biological process: Ribulose monophosphate pathway
Effector: Formaldehyde
Regulator family: HxlR
Regulator locus tag: Pjdr2_1186
Regulog: HxlR - Bacillales
